Pathway figure: Schematic diagram illustrating the relationship between vitamin D and AGEs in follicular fluid and human luteinized granulosa cells
Paper: Advanced glycation end products alter steroidogenic gene expression by granulosa cells: an effect partially reversible by vitamin D. Z Merhi, et al. Mol Hum Reprod. 2018 Jun;24(6):318-326. PMC6530817, F4
Possible Homo sapiens genes, matched automatically to the figure's text: LHCGR, AGER, VIT

Caption: Schematic diagram illustrating the relationship between vitamin D and AGEs in follicular fluid and human luteinized granulosa cells. A positive correlation exists between follicular fluid 25-hydoxyvitamin D (25-OHD) and follicular fluid sRAGE, which inhibits the circulating AGEs from activating their pro-inflammatory RAGE signaling pathway. AGEs affect steroidogenesis by upregulating luteinizing hormone receptor (LHR), which is known to induce steroidogenic acute regulatory protein (StAR) and P450 side-chain cleavage enzyme (CYP11A1). AGEs also upregulate 17α-hydroxylase/17,20 lyase (CYP17A1) and 3 beta-hydroxysteroid dehydrogenase (3β-HSD) ultimately leading to more production and release of estradiol. Upward green arrows indicate upregulation by AGEs. 1,25-dihydroxyvitamin D3 (vit D3) downregulates RAGE expression and inhibits the effect of AGEs on LHR, StAR, CYP11A1 and CYP17A1, but not the effects on 3β-HSD.
